Creb1: innate immunity interactions
Curated in InnateDB. Organism: Mus musculus.

- Creb1 interacts with Hspa1a (physical association; Hspa1a dna). chromatin immunoprecipitation assay, neuroblast, neuroblastoma cell line, PMID 24041570
- Creb1 interacts with Nos2 (physical association; Nos2 dna). electrophoretic mobility supershift assay, microglial cell, PMID 18586011
- Creb1 interacts with Ppargc1a (physical association; Ppargc1a dna). chromatin immunoprecipitation assay, preadipocyte cell line, PMID 17584738; chromatin immunoprecipitation assay, preadipocyte cell line, PMID 19491401
- Creb1 interacts with Trac (physical association; Trac dna). chromatin immunoprecipitation assay, thymocyte, PMID 19596981
- Creb1 physically interacts with Cebpg (physical interaction). chromatin immunoprecipitation assays, epithelial cell, mammary epithelium, PMID 17471507
- Dusp1 interacts with Creb1 (physical association; Dusp1 dna). chromatin immunoprecipitation assays, macrophage, bone marrow, PMID 19585511